Pathway figure: Natural and engineered metabolic pathways to biofuels
Paper: Microbial pathways for advanced biofuel production. John Love. Biochem Soc Trans. 2022 Apr 29;50(2):987-1001. PMC9162456, F3
Text mining of the figure suggests these Homo sapiens genes: ADM, ACR, AHR, FAP, TES, ADO, KLHL27

Caption: Schematic diagram of natural and engineered pathways to biofuels and biofuel precursors in microbial platforms. Note, not all pathways are simultaneously present in any single microbe. Metabolic pathways are coloured thus — Core metabolism: light blue. Short chain alcohol pathways: purple. The Ehrlich degradative pathway to fusel alcohols: orange. Fatty acid metabolism: yellow. Isoprenoid MVA and MEP pathways: green. Terpenoid synthetic pathways: blue. The various biofuels are highlighted in red. Black arrows represent enzymatic transformations, with the enzymes or enzyme classes indicated. Blue arrows represent multiple enzymatic transformations in the metabolic pathways indicated. The red arrow represents abiotic, chemical conversion of TAGs to FAMEs and FAAEs. Abbreviations for enzymes are: PDC, Pyruvate dehydrogenase complex; ALS, Acetolactate (acetohydroxyacid) synthase; ADH, Alcohol dehydrogenase; KDC, α-keto acid decarboxylase; PDH, Pyruvate dehydrogenase; FabH, 3-oxoacyl-[acyl-carrier-protein] synthase; FabD, Malonyl CoA-acyl carrier protein transacylase; Acc A/B/C/D, Acetyl-CoA carboxylase; ACat, Acetyl transferase; AAS, Acyl-ACP synthase; TES, Thioesterase; AAR, Acyl-ACP reductase; FadD, acyl-CoA synthase; OleTJE, CYP152L1(cytochrome P450 fatty acid peroxygenase); FAP, fatty acid photodecarboxylase; CAR, carboxylic acid reductase; CER, Wax ester synthase; DGAT, Diglyceride acyltransferase; FAR, Fatty acid reductase; ACR, acyl-CoA reductase; AHR, Aldehyde reductase; ADO, aldehyde deformylating oxygenase; HMGS, 3-hydroxy-3-methylglutaryl-CoA synthase; HMGR, HMG-CoA reductase; MK, mevalonate kinase; PMK, phosphomevalonate kinase; PMD, phosphomevalonate decarboxylase; DXR/ispC, DXP reductoisomerase; IPPS, IPP isomerase; IDI, Isopentenyl-diphosphate delta isomerase; GPPS, geranyl diphosphate synthase; PS, pinene synthase; LS, limonene synthase; agBIS, bisabolene synthase; FS, farnesene synthase.
